Relations of Homo sapiens AQP2 in PathBank, through Pathway Commons
These relations were computed from reaction records, so a cited paper may support only one of the underlying steps.

AQP2 catalyses a step that follows the step catalysed by BST1; DBH; ENPP1.
AQP2 catalyses a step that precedes the step catalysed by BCHE; CES1; CES2.